Relations of Homo sapiens TNFRSF13B in Comparative Toxicogenomics Database, through Pathway Commons

TNFRSF13B is affected by (-)-demecolcine [PMID 23649840]; 17beta-estradiol [PMID 15849065]; 4,4'-sulfonyldiphenol [PMID 31601247]; Zinc deficiency [PMID 22171008]; aflatoxin B1 [PMID 30157460]; benzo[a]pyrene [PMID 27901495]; ethyl methanesulfonate [PMID 23649840]; formaldehyde [PMID 23649840]; fulvestrant [PMID 31601247]; leflunomide [PMID 28988120]; methyl methanesulfonate [PMID 23649840].